SNR59 (SGD:S000006450)
Organism: Saccharomyces cerevisiae S288C
Type: Gene Ontology causal activity model

Annotated activities:
- SNR59 acts in rRNA methylation [match to sequence model: PMID 10024243]
- SNR59 has rRNA 2'-O-ribose methylation guide activity [match to sequence model: PMID 10024243]
Other statements:
- SNR59 (located in nucleolus) [curator inference: PMID 10024243]
- SNR59 (part of box C/D methylation guide snoRNP complex) [curator inference: PMID 10024243]